MNXR151509: 1,4-alpha-D-Glucan:orthophosphate alpha-D-glucosyltransferase

Reaction: alpha-D-glucose 1-phosphate + Amylose = Starch + phosphate
Not balanced or not checked.
EC numbers: 2.4.1.1 (glycogen phosphorylase)

The same reaction in each source database:
- ModelSEED rxn06096 (1,4-alpha-D-Glucan:orthophosphate alpha-D-glucosyltransferase; R02111; R_1_4_alpha_D_Glucan_orthophosphate_alpha_D_glucosyltransferase): Phosphate + Starch = Glucose-1-phosphate + Amylose
- ModelSEED rxn31426 (R_1_4_alpha_D_Glucan_orthophosphate_alpha_D_glucosyltransferase; 1,4-alpha-D-Glucan:orthophosphate alpha-D-glucosyltransferase; R_R02111_p): Glucose-1-phosphate + Amylose = Phosphate + Starch
